OptFlux repository model iBif452: Lysine
Organism: an organism that the file does not name
6 reactions and 6 genes.

reaction | equation | compartment | EC | gene rule | PMID
DHDPS: dihydrodipicolinate synthase | Pyruvate_C3H4O3 + L-Aspartate 4-semialdehyde_C4H7NO3 -> H+ + 2 H2O_H2O + 2,3-Dihydrodipicolinate_C7H7NO4 | cytosol | 4.3.3.7 | BIFADO_01785 | -
DHDPRy: dihydrodipicolinate reductase (NADPH) | H+ + NADPH_C21H30N7O17P3 + 2,3-Dihydrodipicolinate_C7H7NO4 -> NADP+_C21H28N7O17P3 + 2,3,4,5-Tetrahydrodipicolinate_C7H9NO4 | cytosol | 1.3.1.26 | BIFADO_01791 | -
THDPS: tetrahydrodipicolinate succinylase | H2O_H2O + Succinyl-CoA_C25H40N7O19P3S + 2,3,4,5-Tetrahydrodipicolinate_C7H9NO4 -> Coenzyme A_C21H36N7O16P3S + N-Succinyl-2-L-amino-6-oxoheptanedioate_C11H15NO8 | cytosol | 2.3.1.117 | BIFADO_00742 | -
SDPDS: succinyl-diaminopimelate desuccinylase | H2O_H2O + N-Succinyl-LL-2,6-diaminoheptanedioate_C11H18N2O7 -> Succinate_C4H6O4 + LL-2,6-Diaminoheptanedioate_C7H14N2O4 | cytosol | 3.5.1.18 | BIFADO_00468 | -
DAPE: diaminopimelate epimerase | LL-2,6-Diaminoheptanedioate_C7H14N2O4 <-> meso-2,6-Diaminoheptanedioate_C7H14N2O4 | cytosol | 5.1.1.7 | BIFADO_02304 | -
DAPDC: diaminopimelate decarboxylase | H+ + meso-2,6-Diaminoheptanedioate_C7H14N2O4 -> CO2_CO2 + L-Lysine_C6H14N2O2 | cytosol | 4.1.1.20 | BIFADO_01587 | -